MNXR200021: reaction in the MetaNetX namespace

Reaction: H(+) (MNXM1) + (15R)-hydroxy-(5Z,8Z,11Z,13E)-eicosatetraenoate (MNXM734295) + O2 (MNXM735438) = 15-epi-lipoxin A4 (MNXM735218)
Mass and charge balanced.
Compounds:
- H(+) (MNXM1; mnx:PROTON), H, charge 1, SMILES [H+]
- (15R)-hydroxy-(5Z,8Z,11Z,13E)-eicosatetraenoate (MNXM734295; chebi:78837), C20H31O3, charge -1, SMILES CCCCC[C@@H](O)/C=C/C=C\C/C=C\C/C=C\CCCC(=O)[O-]
- O2 (MNXM735438; chebi:15379), O2, charge 0, SMILES O=O
- 15-epi-lipoxin A4 (MNXM735218; chebi:72789), C20H32O5, charge 0, SMILES CCCCC[C@@H](O)/C=C/C=C\C=C\C=C\[C@@H](O)[C@@H](O)CCCC(=O)O

The same reaction in each source database:
- MetaCyc RXN-23396: 15(R)-HETE + dioxygen => 15 epi-lipoxin A4
